Pathway figure: The Notch pathway in ovarian (A) clear cell carcinoma ES2 and (B) serous carcinoma OVCAR3 cells following exposure to vorinostat
Paper: Functional redundancy of the Notch pathway in ovarian cancer cell lines. Fernanda Silva, et al. Oncol Lett. 2016 Oct;12(4):2686-2691. PMC5038858, Figure 3
Possible Homo sapiens genes, matched automatically to the figure's text: NES, HEY2, HEY1, HEY, NOTCH1, CA1, CS

Caption: Schematic representation of the Notch pathway in ovarian (A) clear cell carcinoma ES2 and (B) serous carcinoma OVCAR3 cells following exposure to vorinostat. NICD, Notch intracellular domain; CSL, Suppressor of Hairless; CoR, corepressor; CoA, coactivator; MAML, mastermind-like proteins; Hes, hairy enhancer of split; Hey, Hes-related proteins.
